Reaction: 24 D-alanine + 24 ATP + Isotetradecanoyllipoteichoic acid (n=24), linked, unsubstituted = 24 diphosphate + 24 AMP + Isotetradecanoyllipoteichoic acid (n=24), linked, D-alanine substituted
Not balanced or not checked.
Compounds:
- D-alanine (MNXM1105731; chebi:57416), C3H7NO2, charge 0, SMILES C[C@@H]([NH3+])C(=O)[O-]
- ATP (MNXM3; chebi:30616), C10H12N5O13P3, charge -4, SMILES NC1=NC=NC2=C1N=CN2[C@@H]1O[C@H](COP(=O)([O-])OP(=O)([O-])OP(=O)([O-])[O-])[C@@H](O)[C@H]1O
- Isotetradecanoyllipoteichoic acid (n=24), linked, unsubstituted (MNXM5797; seedM:cpd15751)
- diphosphate (MNXM11; chebi:33019), HO7P2, charge -3, SMILES [H]OP(=O)([O-])OP(=O)([O-])[O-]
- AMP (MNXM728294; chebi:456215), C10H12N5O7P, charge -2, SMILES NC1=NC=NC2=C1N=CN2[C@@H]1O[C@H](COP(=O)([O-])[O-])[C@@H](O)[C@H]1O
- Isotetradecanoyllipoteichoic acid (n=24), linked, D-alanine substituted (MNXM8775; seedM:cpd15778)

The same reaction in each source database:
- ModelSEED: 24 ATP + 24 D-Alanine + Isotetradecanoyllipoteichoic acid (n=24), linked, unsubstituted = 24 PPi + 24 AMP + 48 H+ + Isotetradecanoyllipoteichoic acid (n=24), linked, D-alanine substituted

Names: isotetradecanoyl-lipoteichoic acid synthesis (n=24), unlinked, D-alanine substituted

Source identifiers: ModelSEED rxn10321
MetaNetX MNXR136317
